Glyphosate: biotransformation pathway (enviPath, EAWAG-SOIL)

Based on the degradation studies submitted during the first EU review of glyphosate (2001), it was concluded that glyphosate was degraded in soil over time by micro-organisms. The principal soil metabolite was aminomethylphosphonic acid (AMPA). The maximum amount of AMPA detected ranged from 15 to 29% of the total glyphosate applied as reported in the glyphosate Monograph. These studies also established that AMPA is further degraded by soil micro-flora, although at a slower rate than glyphosate. They also demonstrated that 41.6% to 79.6% of the applied glyphosate was mineralised to CO2 and 18.9 to 19.8% bound residues were formed. Volatiles other than CO2 remained, when measured, at <0.3% of AR: The results of the new studies and the now considered acceptable study of Kesterson & Atkins (1991, BVL no 1932061)/Honegger (1992, BVL no 2325652) are consistent with the conclusions of the first EU review of glyphosate (2001) and confirm that glyphosate is degraded in soil over time by micro-organisms in the laboratory under aerobic conditions. It is also confirmed that the only significant soil metabolite of glyphosate is AMPA. However, the maximum amount of AMPA detected from all studies ranged from 13.3 to 50.1% AR. The maximum occurrence of 50.1% is recommended to be used in further risk assessment. The studies demonstrate that at 20 and 25°C, 16.9 to 79.6% AR was mineralised to CO2 and 2.5 to 43.2% AR bound residues were formed. At 10°C, 48.2% AR CO2 and 2% AR bound residues were formed. Several other minor components were also detected in the new aerobic soil metabolism study; however, no single metabolites was detected in an amount greater than 2.3% of the applied glyphosate. Volatiles other than CO2 were not detected.